tibolone
Macaca fascicularis, Comparative Toxicogenomics Database, MeSH C027385

Tibolone results in decreased expression of protein:
- CASP3, TP53 (PMID 16021059)
